One subsystem of Recon3D flux-consistent model, a genome-scale metabolic model of Homo sapiens, version 3.01: 7 reactions and 4 genes.

1. Catalase, EC 1.11.1.6
   2 Hydrogen Peroxide -> 2 Water + Oxygen  (mitochondrion)
   Genes: CAT
   Evidence: PMID 1657986, 3755525

2. Superoxide Dismutase, Extracellular, EC 1.15.1.1
   2 Proton + 2 Superoxide -> Hydrogen Peroxide + Oxygen  (extracellular space)
   Genes: SOD3
   Evidence: PMID 12126755, 3476950, 9228011

3. Superoxide Dismutase, EC 1.15.1.1
   2 Proton + 2 Superoxide -> Oxygen + Hydrogen Peroxide  (mitochondrion)
   Genes: SOD2
   Evidence: PMID 12649272, 9376114
   Note: TV (8-15-2003)

4. Superoxide Dismutase, Nuclear, EC 1.15.1.1
   2 Proton + 2 Superoxide -> Hydrogen Peroxide + Oxygen  (nucleus)
   Genes: SOD1
   Evidence: PMID 1332049, 3889846

5. Superoxide Dismutase, Peroxisome, EC 1.15.1.1
   2 Proton + 2 Superoxide -> Oxygen + Hydrogen Peroxide  (peroxisome)
   Genes: SOD1
   Evidence: PMID 1332049, 3889846

6. Superoxide Dismutase, EC 1.15.1.1
   2 Proton + 2 Superoxide -> Oxygen + Hydrogen Peroxide  (cytosol)
   Genes: SOD1
   Evidence: PMID 1332049, 3889846

7. Catalase
   2 Hydrogen Peroxide -> 2 Water + Oxygen  (endoplasmic reticulum)

Genes: CAT, SOD3, SOD2, SOD1

Subsystem: ROS detoxification